Pathway figure: Osteopontin (OPN)-induced B1-integrin activation and HIV-1 envelope signaling converge on mTORC1/2 pathways in a mechanism that promotes neurite outgrowth
Paper: Osteopontin counters human immunodeficiency virus type 1–induced impairment of neurite growth through mammalian target of rapamycin and beta-integrin signaling pathways. Mathilde Calvez, et al. J Neurovirol. 2019;25(3):384-396. PMC6647884, F9

Caption: Osteopontin (OPN)-induced β1-integrin activation and HIV-1 envelope signaling converge on mTORC1/2 pathways in a mechanism that promotes neurite outgrowth. HIV X4-tropic envelope protein is a well-known neurotoxin. A novel phenotype of increased neurite growth was observed in primary rat cortical neurons exposed to increasing doses of osteopontin in the presence or absence of HIV X4-tropic envelope. Osteopontin promoted neurite growth as assessed by increases in b3-tubulin and MAP2 staining. Increases in osteopontin-mediated b3-tubulin expression were inhibited by rapamycin, a well-known inhibitor of mTORC1, thus implicating this pathway in the mechanism of action. The signaling cascade can be initiated through β1-integrin receptors, as functional antibody blocking studies abrogate the effect of osteopontin. A modest level of activation of downstream mTORC1 substrate p70 S6 kinase was found suggesting activation of mTORC1. However, in the presence of HIV IIIB envelope and osteopontin, SGK1 and Akt, both established targets of mTORC2 signaling, are activated. Interestingly, the activation of SGK1 in neurons cotreated with HIV IIIB envelope and higher levels (50–100 pM) of osteopontin are insensitive to rapamycin inhibition confirming the activation of mTORC2. In contrast, low levels of osteopontin (6–12.5 pM) induce SGK activation in a manner that depends on mTORC1 signaling. Collectively, our data suggest that there is a feedback loop operating between mTORC1 and mTORC2, the outcome of which is increases in neurite growth. The mTORC1 and mTORC2 pathways as well as signaling via β1-integrin receptors have been implicated in the regulation of actin cytoskeletal dynamics, learning and memory, axon guidance, and synaptic plasticity. Therapeutic strategies which can modulate osteopontin expression in the central nervous system in the context of neuronal dysfunction may be advantageous in addressing deficits accompanying neurodegenerative processes. Image rights: © 2018 Johns Hopkins University, by Lydia Gregg
